Reaction class: C4a-C6a:*-O6a:C1b+O4a-C1b+O6a
KEGG reaction class RC00080 (atom-type changes at the reaction centre, the different atoms and the matched atoms)

Substrate-product pairs
L-Glutamate / L-Glutamate 5-semialdehyde
2-Oxoglutarate / 2,5-Dioxopentanoate
Succinate / Succinate semialdehyde
L-Aspartate / L-Aspartate 4-semialdehyde
Malonyl-CoA / 3-Oxopropionyl-CoA
beta-Alanine / 3-Aminopropanal
Glycolate / Glycolaldehyde
3-Oxopropanoate / Malonate
Hexadecanoic acid / Hexadecanal
4-Aminobutanoate / 4-Aminobutyraldehyde
Long-chain carboxylate / Long-chain aldehyde
5-Aminopentanoate / 5-Aminopentanal
Glutarate / 5-Oxopentanoate
Betaine aldehyde / Betaine
Sulfoacetaldehyde / Sulfoacetate
Phenylacetaldehyde / Phenylacetic acid
Long-chain aldehyde / Long-chain fatty acid
Indole-3-acetaldehyde / Indole-3-acetate
4-Hydroxyphenylacetate / 4-Hydroxyphenylacetaldehyde
L-2-Aminoadipate / L-2-Aminoadipate 6-semialdehyde
4-Guanidinobutanoate / 4-Guanidinobutanal
4-Trimethylammoniobutanal / 4-Trimethylammoniobutanoate
3,4-Dihydroxyphenylacetate / 3,4-Dihydroxyphenylacetaldehyde
Imidazole-4-acetate / Imidazole-4-acetaldehyde
Thiamine acetic acid / Thiamine aldehyde
4-Acetamidobutanoate / N4-Acetylaminobutanal
Phosphonoacetaldehyde / Phosphonoacetate
3-Methoxy-4-hydroxyphenylacetaldehyde / Homovanillate
5-Hydroxyindoleacetaldehyde / 5-Hydroxyindoleacetate
5-(2'-Formylethyl)-4,6-dihydroxypicolinate / 5-(2'-Carboxyethyl)-4,6-dihydroxypicolinate

Reactions
22-Oxodocosanoate <=> Docosanedioate (R09459)
Methylimidazole acetaldehyde + NAD+ + H2O <=> Methylimidazoleacetic acid + NADH + H+ (R04996)
Betaine aldehyde + Oxygen + H2O <=> Betaine + Hydrogen peroxide (R08211)
L-Glutamate 5-semialdehyde + NADP+ + H2O <=> L-Glutamate + NADPH + H+ (R13148)
Betaine aldehyde + NAD+ + H2O <=> Betaine + NADH + 2 H+ (R02565)
Citalopram aldehyde + H2O + Oxygen <=> Citalopram propionic acid + Hydrogen peroxide (R08349)
Long-chain aldehyde + Reduced FMN + Oxygen <=> Long-chain fatty acid + hn + FMN + H2O (R10551)
Indole-3-acetaldehyde + Oxygen + H2O <=> Indole-3-acetate + Hydrogen peroxide (R02681)
L-2-Aminoadipate 6-semialdehyde + NADP+ + AMP + Diphosphate <=> L-2-Aminoadipate + NADPH + H+ + ATP (R11679)
Fluoroacetaldehyde + NAD+ + H2O <=> Fluoroacetate + NADH + H+ (R07156)
3-Butyn-1-al + PQQ + H2O <=> 3-Butynoate + PQQH2 (R05120)
Betaine aldehyde + NADP+ + H2O <=> Betaine + NADPH + 2 H+ (R02566)
5-(2'-Formylethyl)-4,6-dihydroxypicolinate + NADP+ + H2O <=> 5-(2'-Carboxyethyl)-4,6-dihydroxypicolinate + NADPH + H+ (R04917)
16-Oxopalmitate <=> Hexadecanedioate (R09457)
2,5-Dioxopentanoate + NAD+ + H2O <=> 2-Oxoglutarate + NADH + H+ (R11768)
4-Hydroxyphenylacetaldehyde + NAD+ + H2O <=> 4-Hydroxyphenylacetate + NADH + H+ (R02695)
L-2-Aminoadipate 6-semialdehyde <=> L-2-Aminoadipate (R13037)
3-Oxo-5,6-dehydrosuberyl-CoA semialdehyde + NADP+ + H2O <=> 3-Oxo-5,6-dehydrosuberyl-CoA + NADPH + H+ (R09820)
5-Hydroxyindoleacetaldehyde + Oxygen + H2O <=> 5-Hydroxyindoleacetate + Hydrogen peroxide (R04904)
gamma-Glutamyl-gamma-aminobutyraldehyde + NADP+ + H2O <=> 4-(L-gamma-Glutamylamino)butanoate + NADPH + H+ (R07418)
Aldophosphamide + NADP+ + H2O <=> Carboxyphosphamide + NADPH + H+ (R08283)
Aldophosphamide + NAD+ + H2O <=> Carboxyphosphamide + NADH + H+ (R08282)
Phosphonoacetaldehyde + NAD+ + H2O <=> Phosphonoacetate + NADH + H+ (R04251)
3,4-Didehydroadipyl-CoA semialdehyde + NADP+ + H2O <=> 3,4-Didehydroadipyl-CoA + NADPH + H+ (R09554)
5-(2'-Formylethyl)-4,6-dihydroxypicolinate + NAD+ + H2O <=> 5-(2'-Carboxyethyl)-4,6-dihydroxypicolinate + NADH + H+ (R04916)
4-Oxo-1-(3-pyridyl)-1-butanone + NADP+ + H2O <=> 3-Succinoylpyridine + NADPH + H+ (R10105)
Glycolaldehyde + NAD+ + H2O <=> Glycolate + NADH + H+ (R01333)
4-Hydroxyphenylacetaldehyde + NADP+ + H2O <=> 4-Hydroxyphenylacetate + NADPH + H+ (R02697)
3-Methoxy-4-hydroxyphenylacetaldehyde + NAD+ + H2O <=> Homovanillate + NADH + H+ (R04888)
Malonyl-CoA + NADPH + H+ <=> 3-Oxopropionyl-CoA + NADP+ + H2O (R00744)
(R)-(+)-Citronellal + NAD+ + H2O <=> Citronellate + NADH + H+ (R08087)
L-2-Aminoadipate 6-semialdehyde + NADP+ + H2O <=> L-2-Aminoadipate + NADPH + H+ (R03103)
3-Methoxy-4-hydroxyphenylacetaldehyde + NADP+ + H2O <=> Homovanillate + NADPH + H+ (R04889)
(S)-(-)-Citronellal + NAD+ + H2O <=> Citronellate + NADH + H+ (R08096)
5-Oxopentanoate + NAD+ + H2O <=> Glutarate + NADH + H+ (R02401)
gamma-Glutamyl-gamma-aminobutyraldehyde + NAD+ + H2O <=> 4-(L-gamma-Glutamylamino)butanoate + NADH + H+ (R07417)
5-Oxopentanoate + NADP+ + H2O <=> Glutarate + NADPH + H+ (R10982)
L-2-Aminoadipate 6-semialdehyde + NAD+ + H2O <=> L-2-Aminoadipate + NADH + H+ (R03102)
3-Aminopropanal + NAD+ + H2O <=> beta-Alanine + NADH + H+ (R00904)
3-Dimethylsulfoniopropionaldehyde <=> S,S-Dimethyl-beta-propiothetin (R13451)
3-Oxopropanoate + NADP+ + H2O <=> Malonate + NADPH + H+ (R01607)
Adipate semialdehyde + NADP+ + H2O <=> Adipate + NADPH + H+ (R05099)
Phenylacetaldehyde + NAD+ + H2O <=> Phenylacetic acid + NADH + H+ (R02536)
Phenylacetaldehyde + NADP+ + H2O <=> Phenylacetic acid + NADPH + H+ (R02537)
5-Aminopentanal + NAD+ + H2O <=> 5-Aminopentanoate + NADH + H+ (R12215)
3,4-Dihydroxyphenylacetaldehyde + NADP+ + H2O <=> 3,4-Dihydroxyphenylacetate + NADPH + H+ (R03302)
Imidazole-4-acetaldehyde + NAD+ + H2O <=> Imidazole-4-acetate + NADH + H+ (R04065)
18-Oxooleate <=> Octadec-9-ene-1,18-dioic-acid (R09458)
12-Oxojasmonoyl-L-amino acid + [Reduced NADPH---hemoprotein reductase] + Oxygen <=> 12-Hydroxy-12-oxojasmonoyl-L-amino acid + [Oxidized NADPH---hemoprotein reductase] + H2O (R11809)
Aldoifosfamide <=> Carboxyifosfamide (R08292)
Long-chain aldehyde + NAD+ + H2O <=> Long-chain carboxylate + NADH + H+ (R02039)
4-Trimethylammoniobutanal + NAD+ + H2O <=> 4-Trimethylammoniobutanoate + NADH + H+ (R03283)
5-Hydroxyindoleacetaldehyde + NAD+ + H2O <=> 5-Hydroxyindoleacetate + H+ + NADH (R04903)
Sulfoacetaldehyde + NAD+ + H2O <=> Sulfoacetate + NADH + H+ (R06980)
3-Oxopropanoate + NAD+ + H2O <=> Malonate + NADH + H+ (R01604)
3-Butyn-1-al + NAD+ + H2O <=> 3-Butynoate + NADH + H+ (R05119)
2,5-Dioxopentanoate + NADP+ + H2O <=> 2-Oxoglutarate + NADPH + H+ (R00264)
Hexadecanal + NAD+ + H2O <=> Hexadecanoic acid + NADH + H+ (R01704)
4-Guanidinobutanal + NAD+ + H2O <=> 4-Guanidinobutanoate + NADH + H+ (R03177)
Thiamine aldehyde + Oxygen + H2O <=> Hydrogen peroxide + Thiamine acetic acid (R00072)
4-Aminobutyraldehyde + NADP+ + H2O <=> 4-Aminobutanoate + NADPH + H+ (R01986)
Chloroacetaldehyde + NAD+ + H2O <=> Chloroacetic acid + NADH + H+ (R05286)
L-Aspartate 4-semialdehyde + NAD+ + H2O <=> L-Aspartate + NADH + H+ (R09805)
3,4-Dihydroxyphenylacetaldehyde + NAD+ + H2O <=> 3,4-Dihydroxyphenylacetate + NADH + H+ (R03300)
Succinate semialdehyde + NADP+ + H2O <=> Succinate + NADPH + H+ (R00714)
4-Aminobutyraldehyde + NAD+ + H2O <=> 4-Aminobutanoate + NADH + H+ (R02549)
Succinate semialdehyde + NAD+ + H2O <=> Succinate + NADH + H+ (R00713)
N-Succinyl-L-glutamate 5-semialdehyde + NAD+ + H2O <=> N-Succinyl-L-glutamate + NADH + H+ (R05049)
N4-Acetylaminobutanal + NAD+ + H2O <=> 4-Acetamidobutanoate + NADH + H+ (R05050)
L-Glutamate 5-semialdehyde + NAD+ + H2O <=> L-Glutamate + NADH + H+ (R00245)
Indole-3-acetaldehyde + NAD+ + H2O <=> Indole-3-acetate + NADH + H+ (R02678)

Pathways
Pentose and glucuronate interconversions (rn00040)
Ascorbate and aldarate metabolism (rn00053)
Fatty acid degradation (rn00071)
Cutin, suberine and wax biosynthesis (rn00073)
Alanine, aspartate and glutamate metabolism (rn00250)
Glycine, serine and threonine metabolism (rn00260)
Lysine degradation (rn00310)
Arginine and proline metabolism (rn00330)
Histidine metabolism (rn00340)
Tyrosine metabolism (rn00350)
Phenylalanine metabolism (rn00360)
Benzoate degradation (rn00362)
Tryptophan metabolism (rn00380)
beta-Alanine metabolism (rn00410)
Taurine and hypotaurine metabolism (rn00430)
Phosphonate and phosphinate metabolism (rn00440)
D-Amino acid metabolism (rn00470)
Chloroalkane and chloroalkene degradation (rn00625)
Glyoxylate and dicarboxylate metabolism (rn00630)
Propanoate metabolism (rn00640)
Styrene degradation (rn00643)
Butanoate metabolism (rn00650)
One carbon pool by folate (rn00670)
Thiamine metabolism (rn00730)
Nicotinate and nicotinamide metabolism (rn00760)
Pantothenate and CoA biosynthesis (rn00770)
Sulfur metabolism (rn00920)
Caprolactam degradation (rn00930)
Metabolism of xenobiotics by cytochrome P450 (rn00980)
Drug metabolism - cytochrome P450 (rn00982)
Metabolic pathways (rn01100)
Biosynthesis of secondary metabolites (rn01110)
Microbial metabolism in diverse environments (rn01120)
Degradation of aromatic compounds (rn01220)
Biosynthesis of amino acids (rn01230)
Biosynthesis of cofactors (rn01240)

Orthologs
aldehyde dehydrogenase (NAD+) [EC:1.2.1.3] (K00128)
aldehyde dehydrogenase (NAD(P)+) [EC:1.2.1.5] (K00129)
betaine-aldehyde dehydrogenase [EC:1.2.1.8] (K00130)
succinate-semialdehyde dehydrogenase / glutarate-semialdehyde dehydrogenase [EC:1.2.1.16 1.2.1.79 1.2.1.20] (K00135)
aminobutyraldehyde dehydrogenase [EC:1.2.1.19] (K00137)
succinate-semialdehyde dehydrogenase [EC:1.2.1.24] (K00139)
L-2-aminoadipate reductase [EC:1.2.1.95] (K00143)
phenylacetaldehyde dehydrogenase [EC:1.2.1.39] (K00146)
aldehyde dehydrogenase family 9 member A1 [EC:1.2.1.47 1.2.1.3] (K00149)
aldehyde oxidase [EC:1.2.3.1] (K00157)
phosphonoacetaldehyde dehydrogenase [EC:1.2.1.-] (K00206)
1-pyrroline-5-carboxylate dehydrogenase [EC:1.2.1.88] (K00294)
alkanal monooxygenase alpha chain [EC:1.14.14.3] (K00494)
oxepin-CoA hydrolase / 3-oxo-5,6-dehydrosuberyl-CoA semialdehyde dehydrogenase [EC:3.3.2.12 1.2.1.91] (K02618)
succinylglutamic semialdehyde dehydrogenase [EC:1.2.1.71] (K06447)
lactaldehyde dehydrogenase / glycolaldehyde dehydrogenase [EC:1.2.1.22 1.2.1.21] (K07248)
succinate-semialdehyde dehydrogenase [EC:1.2.1.16 1.2.1.24] (K08324)
4-(gamma-glutamylamino)butanal dehydrogenase [EC:1.2.1.99] (K09472)
indole-3-acetaldehyde oxidase [EC:1.2.3.7] (K11817)
4-guanidinobutyraldehyde dehydrogenase / NAD-dependent aldehyde dehydrogenase [EC:1.2.1.54 1.2.1.-] (K12254)
citronellol/citronellal dehydrogenase (K13774)
citronellol/citronellal dehydrogenase (K13775)
RHH-type transcriptional regulator, proline utilization regulon repressor / proline dehydrogenase / delta 1-pyrroline-5-carboxylate dehydrogenase [EC:1.5.5.2 1.2.1.88] (K13821)
2,5-dioxopentanoate dehydrogenase [EC:1.2.1.26] (K13877)
aldehyde dehydrogenase family 7 member A1 [EC:1.2.1.31 1.2.1.8 1.2.1.3] (K14085)
NADP-dependent aldehyde dehydrogenase [EC:1.2.1.4] (K14519)
3,4-dehydroadipyl-CoA semialdehyde dehydrogenase [EC:1.2.1.77] (K15514)
aspartate-semialdehyde dehydrogenase [EC:1.2.1.-] (K15786)
alkanal monooxygenase beta chain [EC:1.14.14.3] (K15854)
choline oxidase [EC:1.1.3.17] (K17755)
succinate-semialdehyde dehydrogenase, mitochondrial [EC:1.2.1.24] (K17761)
2,5-dioxopentanoate dehydrogenase [EC:1.2.1.26] (K19588)
sulfoacetaldehyde dehydrogenase [EC:1.2.1.73] (K19699)
3-succinoylsemialdehyde-pyridine dehydrogenase [EC:1.2.1.83] (K19700)
6-oxohexanoate dehydrogenase [EC:1.2.1.63] (K19962)
alpha-ketoglutaric semialdehyde dehydrogenase [EC:1.2.1.-] (K22187)
benzaldehyde dehydrogenase (NAD+) / indole-3-acetaldehyde oxidase [EC:1.2.1.28 1.2.3.7] (K22417)
L-aminoadipate-semialdehyde dehydrogenase (K26061)
